Reaction: ADP + 2-Deoxy-D-ribose 5-phosphate <-> ATP + 2-Deoxy-D-ribose (SABIO-RK)

Bos taurus: ribokinase (EC 2.7.1.15). Source: Purification and properties of calf liver ribokinase (PMID 13295274).
  2-Deoxy-D-ribose + ATP => 2-Deoxy-D-ribose 5-phosphate + ADP; tissue liver; cofactor Mg2+; rate law Michaelis-Menten; pH 7.2, 30 °C; concentration(Mg2+) 0.001 M, concentration(ATP) 0.001 M, Km(2-Deoxy-D-ribose) 3.5e-05 M, Vmax 7.722e-06 mol s^-1 g^-1